Pathway: acetyl-CoA biosynthesis
Organism: Arthrobacter sp. (strain FB24)

Class: Metabolic intermediate biosynthesis

Sub-pathway: acetyl-CoA from acetate
Step 1 of 2: Acetate kinase, gene ackA (Arth_3238), UniProt A0JZZ4, EC 2.7.2.1
  acetate + ATP = acetyl phosphate + ADP [RHEA:11352]
  Cofactors: Mg(2+), Mn(2+)
  Location: Cytoplasm
  Function: Catalyzes the formation of acetyl phosphate from acetate and ATP. Can also catalyze the reverse reaction.
  Evidence for the pathway: by sequence model
